Drug group: Phosphodiesterase III inhibitor
KEGG drug group DG01507

Class:
  Cardiovascular agent

Members:
  Amrinone type cardiotonic
  DG00228  Amrinone
  D00231  Inamrinone (USP); Amrinone (JAN/INN)
  D02084  Inamrinone ethylenelactate
  DG00229  Milrinone
  D00417  Milrinone (JAN/USP/INN)  <JP>
  D02085  Milrinone lactate  <US>
  DG01396  Olprinone
  D08294  Olprinone (INN)
  D02042  Olprinone hydrochloride hydrate (JAN)  <JP>
  D01198  Toborinone (JAN/USAN/INN)
  D01690  Vesnarinone (JAN/USAN/INN)
  D03072  Bemarinone hydrochloride (USAN)
  D04884  Medorinone (USAN/INN)
  D05403  Pelrinone hydrochloride (USAN)
  Pimobendan type cardiotonic
  D04720  Levosimendan (USAN/INN)
  D01133  Pimobendan (JAN/USAN/INN)  <JP>
  D03075  Bemoradan (USAN/INN)
  D04508  Imazodan hydrochloride (USAN)
  D04529  Indolidan (USAN/INN)
  D05612  Prinoxodan (USAN/INN)
  D04004  Enoximone (USAN/INN)
  D01896  Cilostazol (JP19/USP/INN)  <JP/US>
  Anagrelide
  D07455  Anagrelide (INN/BAN)
  D02933  Anagrelide hydrochloride (USP)
  D10255  Anagrelide hydrochloride hydrate (JAN)  <JP/US>
  D01385  Ibudilast (JP19/INN)  <JP>
  D11743  Ensifentrine (USAN/INN)  <US>
  D04751  Lixazinone sulfate (USAN)
